Pathway figure: Deciphering the metabolic landscape of colorectal cancer through the lens of AhR-mediated intestinal inflammation
Paper: Deciphering the metabolic landscape of colorectal cancer through the lens of AhR-mediated intestinal inflammation. Jasmine Swain, et al. Discov Oncol. 2025 Dec;16(NA). PMC11889322, F1

Caption: Comparison of metabolic pathways in normal cells and associated aberrant pathways as observed in colorectal cancer (CRC) cells
